Curated chemical-gene interactions, Comparative Toxicogenomics Database
Organism: Canis lupus familiaris

The compound results in increased expression of protein:
- REN (PMID 495730)

Effects on cell and tissue processes:
- the compound results in decreased histamine secretion mediated by immunoglobulin, in Mast Cells (PMID 2468293)
- Amiloride inhibits the reaction [the compound results in increased monoatomic ion transport], in Kidney, Epithelial Cells, Cell Line (PMID 14580365)
- AVP protein inhibits the reaction [the compound results in increased monoatomic ion transport], in Kidney, Epithelial Cells, Cell Line (PMID 14580365)
- the compound results in increased monoatomic ion transport, in Kidney, Epithelial Cells, Cell Line (PMID 14580365)
- the compound results in increased positive regulation of urine volume, in Kidney (PMID 6585843)
- the compound affects regulation of heart rate, in Cardiovascular System (PMID 2495739)
- the compound results in increased regulation of heart rate, in Cardiovascular System (PMID 6762901)
- the compound results in increased renal sodium excretion, in Kidney (PMID 1575944, 474758, 6585843)
- the compound results in increased vasodilation, in Muscles (PMID 11189246)

Compound: Dinoprostone (MeSH D015232)
